Category: TIM22 complex
Organism: Homo sapiens
Source: HGNC, mainclass

Members (5):
TIMM10, TIMM10B, TIMM22, TIMM29, TIMM9